DHFR (dihydrofolate reductase)
Signalling relations curated in SPIKE. Organism: Homo sapiens.

Upstream: E2F2 activates (+) DHFR by transcription regulation. CDTYPE:UNKNOWN_TRANSITION
CELLDESIGNER_TYPE: TRANSCRIPTIONGenerated from Curie catalysis cre1028 and reaction () [Calzone 2008, PMID 18319725]
Upstream: E2F4 activates (+) DHFR by transcription regulation. CDTYPE:UNKNOWN_TRANSITION
CELLDESIGNER_TYPE: TRANSCRIPTIONGenerated from Curie catalysis cre1112 and reaction (re1112) [Calzone 2008, PMID 18319725]
Upstream: E2F3 activates (+) DHFR by transcription regulation. Generated from Curie catalysis cre1062 and reaction () [Calzone 2008, PMID 18319725]
Upstream: E2F1 activates (+) DHFR by transcription regulation. Generated from Curie catalysis cre936 and reaction (re936) [Calzone 2008, PMID 18319725]
Upstream: MIR192 inhibits (-) DHFR. Western blot [Song 2008, PMID 19088023]
Upstream: MIR215 inhibits (-) DHFR. Luciferase activity assay [Song 2010, PMID 20433742]
Upstream: E2F1-3 activates (+) DHFR by transcription regulation [Kel AE 2001, PMID 11491305]
Interacts with: HSPD1 (IP) [PMID 16189514]; RAPGEF4 (IP) [PMID 16713569]; FKBP1A (IP) [PMID 16189514]; TOMM20 (IP) [PMID 16189514]